Amino Acids (Glycine) in Methanothermobacter marburgensis str. Marburg
Subsystem of Casini2022 - Methanothermobacter marburgensis Marburg (BioModels MODEL2211290003), a genome-scale metabolic model of Methanothermobacter marburgensis str. Marburg. It holds 1 reaction and 1 gene.

reaction | equation | compartment | EC | gene rule | PMID
glyA: Serine hydroxymethyltransferase | L-Serine + 5,6,7,8-Tetrahydromethanopterin, tetrahydromethanopterin, THMPT <-> water + Glycine + 5,10-Methylenetetrahydromethanopterin | cytosol | 2.1.2.1 | ISG34_08720 | -